Pathway figure: Proposed model of signaling pathway involving RASGRP2 in vascular endothelial cells
Paper: RASGRP2 Suppresses Apoptosis via Inhibition of ROS Production in Vascular Endothelial Cells. Takuma Sato, et al. ScientificWorldJournal. 2019;2019:4639165. PMC6332872, F7
Automatic matches of the figure's words to Homo sapiens gene names (unchecked): TERF2IP, TNF, RASGRP2
